Relations of Homo sapiens MIR29B2CHG in Comparative Toxicogenomics Database, through Pathway Commons

MIR29B2CHG is affected by propofol [PMID 35238236].